Curated chemical-gene interactions, Comparative Toxicogenomics Database
Organism: Bos taurus

Interactions in context:
- the compound inhibits the reaction [Cadmium results in increased phosphorylation of HSP27 protein] (PMID 17335952)
- the compound inhibits the reaction [Acetylcholine results in increased activity of MAPKAPK2 protein] (PMID 9288946)
- the compound inhibits the reaction [sodium arsenite results in increased activity of MAPKAPK2 protein] (PMID 9288946)
- the compound inhibits the reaction [Sorbitol results in increased activity of MAPKAPK2 protein] (PMID 9288946)
- the compound inhibits the reaction [Acetylcholine results in increased phosphorylation of and results in increased activity of TH protein] (PMID 9288946)
- the compound inhibits the reaction [sodium arsenite results in increased phosphorylation of and results in increased activity of TH protein] (PMID 9288946)
- the compound inhibits the reaction [Sorbitol results in increased activity of TH protein] (PMID 9288946)

Compound: SB 203580 (MeSH C093642)
